Organism: Homo sapiens
Category: Metabolic

Description:
Metabolites of Tetradecyl hydrogen sulfate (ester) are predicted with biotransformer.

Proteins:
Cytochrome P450 3A4 (CYP3A4, P08684)

Compounds and other labels in the diagram:
Hydrogen; Liver; Sulfate

References:
PMID 35536252, PMID 11181494, PMID 3460094, PMID 3267210

Pathway: Tetradecyl hydrogen sulfate (ester) Predicted Metabolism Pathway (SMP0174856, PW176538)